Reaction: cytosine [side 1] = cytosine [side 2]
Mass and charge balanced. Transport between compartments.
Compounds:
- cytosine (MNXM761; chebi:16040), C4H5N3O, charge 0, SMILES NC1=NC(=O)NC=C1

The same reaction in each source database:
- BiGG: Cytosine [cytosol] = Cytosine [extracellular]
- BiGG: Cytosine [periplasm] = Cytosine [extracellular]
- BiGG: Cytosine [model boundary] = Cytosine [extracellular]
- Rhea: cytosine(out) = cytosine(in)
- SABIO-RK: Cytosine [inside] <=> Cytosine [outside]
- ModelSEED: Cytosine [inside] = Cytosine [outside]
- VMH: cytosine [extracellular] => cytosine [cytosol]
- VMH: cytosine [extracellular] => cytosine [periplasm]

Names: Cytosine transport via facilated diffusion; Cytosine transport via diffusion (extracellular to periplasm); Cytosine exchange; cytosine transport via diffusion (extracellular to periplasm); CSNtex; cytosine transport via diffusion

Source identifiers: BiGG CSNt, BiGG CSNtex, BiGG EX_csn_e, Rhea 76639, SABIO-RK 14549, ModelSEED rxn08267, VMH CSNt, VMH CSNtex
MetaNetX MNXR96928
